(9S)-hydroperoxy-(10E,12Z)-octadecadienoate = (11S)-hydroxy-(9S,10S)-epoxy-(12Z)-octadecenoate
Rhea reaction RHEA:75591

Participants:
- (9S)-hydroperoxy-(10E,12Z)-octadecadienoate [9(S)-HPODE(1−)]: CHEBI:60955; formula C18H31O4, charge -1; SMILES CCCCC/C=C\C=C\[C@H](CCCCCCCC(=O)[O-])OO
- (11S)-hydroxy-(9S,10S)-epoxy-(12Z)-octadecenoate [(9S,10S,11S,12Z)-9,10-epoxy-11-hydroxy-12-octadecenoate(1−)]: CHEBI:194351; formula C18H31O4, charge -1; SMILES CCCCC/C=C\[C@H](O)[C@@H]1O[C@H]1CCCCCCCC(=O)[O-]
Reaction SMILES (left to right): CCCCC/C=C\C=C\[C@H](CCCCCCCC(=O)[O-])OO>>CCCCC/C=C\[C@H](O)[C@@H]1O[C@H]1CCCCCCCC(=O)[O-]
Status: approved, chemically balanced.

Enzymes curated in Swiss-Prot (1 proteins, 1 organisms):
- Ectocarpus siliculosus (Brown alga) (Conferva siliculosa): EAS, Epoxyalcohol synthase CYP5164B1 (A0A1L3HS58; physiological direction left-to-right; experimental; PMID:27863255)

Literature: PMID:27863255
